L-tryptophan biosynthesis in Picrophilus torridus (strain ATCC 700027 / DSM 9790 / JCM 10055 / NBRC 100828 / KAW 2/3)

Class: Amino-acid biosynthesis

Sub-pathway: L-tryptophan from chorismate
Step 2 of 5: Anthranilate phosphoribosyltransferase, gene trpD (PTO0344), UniProt Q6L273, EC 2.4.2.18
  N-(5-phospho-beta-D-ribosyl)anthranilate + diphosphate = 5-phospho-alpha-D-ribose 1-diphosphate + anthranilate [RHEA:11768]
  Cofactors: Mg(2+)
  Function: Catalyzes the transfer of the phosphoribosyl group of 5-phosphorylribose-1-pyrophosphate (PRPP) to anthranilate to yield N-(5'-phosphoribosyl)-anthranilate (PRA).
  Evidence for the pathway: by sequence model
Step 4 of 5: Indole-3-glycerol phosphate synthase, gene trpC (PTO0340), UniProt Q6L277, EC 4.1.1.48
  1-(2-carboxyphenylamino)-1-deoxy-D-ribulose 5-phosphate + H(+) = (1S,2R)-1-C-(indol-3-yl)glycerol 3-phosphate + CO2 + H2O [RHEA:23476]
  Evidence for the pathway: by sequence model
Step 5 of 5: Tryptophan synthase beta chain, gene trpB (PTO0346), UniProt Q6L271, EC 4.2.1.20
  (1S,2R)-1-C-(indol-3-yl)glycerol 3-phosphate + L-serine = D-glyceraldehyde 3-phosphate + L-tryptophan + H2O [RHEA:10532]
  Cofactors: pyridoxal 5'-phosphate
  Function: The beta subunit is responsible for the synthesis of L-tryptophan from indole and L-serine.
  Evidence for the pathway: by sequence model
